Reaction: 1,2-Diacyl-sn-glycerol(20:5(5Z,8Z,11Z,14Z,17Z)/16:1(9Z)) (MNXM1091564) + Digalactosyl-diacylglycerol(n-C16 1) (MNXM147087) = 1,2-Diacyl-3-O-galactosyl-sn-glycerol(20:5(5Z,8Z,11Z,14Z,17Z)/16:1(9Z)) (MNXM1093378) + 1,2-Diacyl-3-beta-D-galactosyl-sn-glycerol (n-C16 1) (MNXM146469)
Not balanced or not checked.

The same reaction in each source database:
- BiGG: 1,2-Diacyl-sn-glycerol(20:5(5Z,8Z,11Z,14Z,17Z)/16:1(9Z)) + Digalactosyl-diacylglycerol(n-C16 1) = 1,2-Diacyl-3-beta-D-galactosyl-sn-glycerol (n-C16 1) + 1,2-Diacyl-3-O-galactosyl-sn-glycerol(20:5(5Z,8Z,11Z,14Z,17Z)/16:1(9Z))

Names: Galactolipid galactosyltransferase(16:1(9Z)/16:1(9Z))

Source identifiers: BiGG GGGT_HDE_HDE_8_h
MetaNetX MNXR157657
